MNXR116320: RXN-10098.c

Reaction: 2 H(+) + 2,3-dichloro-5-methyl-muconate = O2 + 3,4-dichloro-6-methylcatechol
Mass and charge balanced.
Compounds:
- H(+) (MNXM1; mnx:PROTON), H, charge 1, SMILES [H+]
- 2,3-dichloro-5-methyl-muconate (MNXM9752; metacycM:CPD-10841), C7H4Cl2O4, charge -2, SMILES C/C(=C/C(Cl)=C(/Cl)C(=O)[O-])C(=O)[O-]
- O2 (MNXM735438; chebi:15379), O2, charge 0, SMILES O=O
- 3,4-dichloro-6-methylcatechol (MNXM9947; metacycM:CPD-10840), C7H6Cl2O2, charge 0, SMILES CC1=C(O)C(O)=C(Cl)C(Cl)=C1

The same reaction in each source database:
- MetaCyc RXN-10098: 3,4-dichloro-6-methylcatechol + dioxygen => 2,3-dichloro-5-methyl-muconate + 2 H+
- ModelSEED rxn20855 (RXN-10098.c): O2 + 3,4-dichloro-6-methylcatechol = 2 H+ + 2,3-dichloro-5-methyl-muconate
